Drug: Calcium citrate (USP)
KEGG drug D00933
Also called: Calcium citrate tetrahydrate; Citracal (TN)

Properties
  Formula: (C6H5O7)2. 3Ca. 4H2O
  Exact mass: 569.9371
  Mol weight: 570.49

Efficacy
  Supplement (calcium)

Class
  Gastrointestinal agent
  DG01980  Calcium

Classification
  Anatomical Therapeutic Chemical (ATC) classification > A ALIMENTARY TRACT AND METABOLISM > A12 MINERAL SUPPLEMENTS > A12A CALCIUM > A12AA Calcium > A12AA13 Calcium citrate
  Risk category of Japanese OTC drugs > Third-class OTC drugs > Inorganic and organic chemicals > Anhydrous citric acid
  Drug groups > Gastrointestinal agent > DG01980  Calcium

Comment
  ATC code: A12AA13

Cross-references
  CAS: 5785-44-4
  PubChem: 7847996
  LigandBox: D00933
